One subsystem of Kulyashov2020 - Genome-Scale Metabolic Model for Geobacillus icigianus (BioModels BIOMD0000001091), a genome-scale metabolic model of Geobacillus icigianus: 4 reactions and 6 genes.
The model assigns no subsystems; reactions are grouped by the KEGG pathway of their KEGG reaction, so a group may be only a fragment of its pathway.

- Glycine + H2O + 5-10-Methylenetetrahydrofolate <=> L-Serine + Tetrahydrofolate in the cytosol. 5,10-Methylenetetrahydrofolate:glycine hydroxymethyltransferase (EC 2.1.2.1), encoded by EP10_10230 and KFX33093.1.
- L-3-Cyanoalanine + L-Glutamate <=> gamma-Glutamyl-beta-cyanoalanine + H2O in the cytosol. (5-Glutamyl)-peptide:amino-acid 5-glutamyltransferase (EC 2.3.2.2), encoded by EP10_02340.
- (Z)-Phenylacetaldehyde oxime <=> Benzyl cyanide + H2O in the cytosol. (Z)-phenylacetaldehyde-oxime hydro-lyase (EC 4.99.1.7), encoded by EP10_18865 and KFX30902.1.
- L-Asparagine + H2O => L-Aspartate + NH3 in the cytosol. L-Asparagine amidohydrolase (EC 3.5.1.38, 3.5.1.1), encoded by EP10_12180.

Genes: EP10_10230, KFX33093.1, EP10_02340, EP10_18865, KFX30902.1, EP10_12180

Subsystem: Cyanoamino acid metabolism